Increase, D1 protein deactivation
Key event 1861, AOP-Wiki

Level of organisation: Cellular
Upstream events: Increase, Reactive oxygen species

Part of:
- Deposition of ionizing energy leading to population decline via inhibition of photosynthesis (AOP 386, as key event)